MNXR143749: glycoprotein 6-alpha-L-fucosyltransferase

Reaction: GDP (MNXM1103285) + an N4-{beta-D-GlcNAc-(1->2)-alpha-D-Man-(1->3)-[beta-D-GlcNAc-(1->2)-alpha-D-Man-(1->6)]-beta-D-Man-(1->4)-beta-D-GlcNAc-(1->4)-[alpha-L-Fuc-(1->6)]-beta-D-GlcNAc}-N-Asn-[protein] (MNXM148923) + H(+) (MNXM1) = GDP-beta-L-fucose (MNXM1364176) + N(4)-{beta-D-GlcNAc-(1->2)-alpha-D-Man-(1->3)-[beta-D-GlcNAc-(1->2)-alpha-D-Man-(1->6)]-beta-D-Man-(1->4)-beta-D-GlcNAc-(1->4)-beta-D-GlcNAc}-L-Asn residue (MNXM728826)
Mass and charge balanced.
EC numbers: 2.4.1.68 (glycoprotein 6-alpha-L-fucosyltransferase)

The same reaction in each source database:
- MetaCyc 2.4.1.68-RXN: GDP-beta-L-fucose + Man3(GlcNAc)4-[protein] => an N4-{beta-D-GlcNAc-(1->2)-alpha-D-Man-(1->3)-[beta-D-GlcNAc-(1->2)-alpha-D-Man-(1->6)]-beta-D-Man-(1->4)-beta-D-GlcNAc-(1->4)-[alpha-L-Fuc-(1->6)]-beta-D-GlcNAc}-N-Asn-[protein] + GDP + H+
- ModelSEED rxn42886: GDP-beta-L-fucose + 2-2-N-linked-Glycan = GDP + N4-{N-acetyl-beta-D-glucosaminyl-(1,2)-alpha-D-mannosyl-(1,3)-[N-acetyl-beta-D-glucosaminyl-(1,2)-alpha-D-mannosyl-(1,6)]-beta-D-mannosyl-(1,4)-N-acetyl-beta-D-glucosaminyl-(1,4)-[alpha-L-fucosyl-(1,6)]-N-acetyl-beta-D-glucosaminyl}asparagine
